CASP2: pathway-derived functional interactions
Reactome functional interaction network. Organism: Homo sapiens.

CASP2 acts on [activation, inhibition, same complex, same reaction, shared input] BIRC3.
CASP2 acts on [activation, same reaction] LMNB1, MAP2K7.
CASP2 acts on [activation] CASP3, CASP6, CASP7, LMNA, LMNB2, MAP3K14.
CASP2 acts on and is inhibited (-) by [activation, inhibition] BIRC2, XIAP.
CASP2 is acted on by [activation, same complex, same reaction, shared input] CRADD, TNFRSF1A, TRADD, TRAF2.
CASP2 is acted on by [activation, same complex, same reaction] CDK4.
CASP2 is acted on by [activation, same complex, shared input] PIDD1, RIPK1, TNF.
CASP2 is acted on by [activation] MADD.
CASP2 is acted on by [catalysis] BEX3, NGF, NGFR.
CASP2 is functionally linked, without direction, to [same complex, same reaction, shared input] FADD, MAP3K5, TRAF1.
CASP2 is functionally linked, without direction, to [same complex, same reaction] TANK.
CASP2 is functionally linked, without direction, to [same reaction] AAG1, CASP8, DAXX, EIF3A, EIF4A1, EIF4E, FAS, FASLG, MAP4K4, PTBP1.
CASP2 is functionally linked, without direction, to [shared input] BAG4.